Organism: Homo sapiens

Regulation collected from pathway and interaction resources:
- BIRC6+RPS27A complex activates [this gene product] [SIGNOR; PMID 34199813]
- BIRC6+UBA52 complex activates [this gene product] [SIGNOR; PMID 34199813]
- BIRC6+UBB complex activates [this gene product] [SIGNOR; PMID 34199813]
- BIRC6+UBC complex activates [this gene product] [SIGNOR; PMID 34199813]
- GZMB (Granzyme B) activates [this gene product] [HPRD, InnateDB, Wang; PMID 11802788]
- RPS27A+UBE2A complex activates [this gene product] [SIGNOR; PMID 34199813]
- RPS27A+UBE2B complex activates [this gene product] [SIGNOR; PMID 34199813]
- RPS27A+UBE2C complex activates [this gene product] [SIGNOR; PMID 34199813]
- RPS27A+UBE2D1 complex activates [this gene product] [SIGNOR; PMID 34199813]
- RPS27A+UBE2D2 complex activates [this gene product] [SIGNOR; PMID 34199813]
- RPS27A+UBE2D3 complex activates [this gene product] [SIGNOR; PMID 34199813]
- RPS27A+UBE2D4 complex activates [this gene product] [SIGNOR; PMID 34199813]
- RPS27A+UBE2E1 complex activates [this gene product] [SIGNOR; PMID 34199813]
- RPS27A+UBE2E2 complex activates [this gene product] [SIGNOR; PMID 34199813]
- RPS27A+UBE2E3 complex activates [this gene product] [SIGNOR; PMID 34199813]
- RPS27A+UBE2G1 complex activates [this gene product] [SIGNOR; PMID 34199813]
- RPS27A+UBE2G2 complex activates [this gene product] [SIGNOR; PMID 34199813]
- RPS27A+UBE2H complex activates [this gene product] [SIGNOR; PMID 34199813]
- RPS27A+UBE2I complex activates [this gene product] [SIGNOR; PMID 34199813]
- RPS27A+UBE2J1 complex activates [this gene product] [SIGNOR; PMID 34199813]
- RPS27A+UBE2J2 complex activates [this gene product] [SIGNOR; PMID 34199813]
- RPS27A+UBE2K complex activates [this gene product] [SIGNOR; PMID 34199813]
- RPS27A+UBE2L3 complex activates [this gene product] [SIGNOR; PMID 34199813]
- RPS27A+UBE2L5 complex activates [this gene product] [SIGNOR; PMID 34199813]
- RPS27A+UBE2L6 complex activates [this gene product] [SIGNOR; PMID 34199813]
- RPS27A+UBE2M complex activates [this gene product] [SIGNOR; PMID 34199813]
- RPS27A+UBE2N complex activates [this gene product] [SIGNOR; PMID 34199813]
- RPS27A+UBE2NL complex activates [this gene product] [SIGNOR; PMID 34199813]
- RPS27A+UBE2Q1 complex activates [this gene product] [SIGNOR; PMID 34199813]
- RPS27A+UBE2Q2 complex activates [this gene product] [SIGNOR; PMID 34199813]
- RPS27A+UBE2R2 complex activates [this gene product] [SIGNOR; PMID 34199813]
- RPS27A+UBE2S complex activates [this gene product] [SIGNOR; PMID 34199813]
- RPS27A+UBE2T complex activates [this gene product] [SIGNOR; PMID 34199813]
- RPS27A+UBE2U complex activates [this gene product] [SIGNOR; PMID 34199813]
- RPS27A+UBE2V1 complex activates [this gene product] [SIGNOR; PMID 34199813]
- RPS27A+UBE2V2 complex activates [this gene product] [SIGNOR; PMID 34199813]
- RPS27A+UBE2W complex activates [this gene product] [SIGNOR; PMID 34199813]
- RPS27A+UBE2Z complex activates [this gene product] [SIGNOR; PMID 34199813]
- UBA52+UBE2A complex activates [this gene product] [SIGNOR; PMID 34199813]
- UBA52+UBE2B complex activates [this gene product] [SIGNOR; PMID 34199813]
- UBA52+UBE2C complex activates [this gene product] [SIGNOR; PMID 34199813]
- UBA52+UBE2D1 complex activates [this gene product] [SIGNOR; PMID 34199813]
- UBA52+UBE2D2 complex activates [this gene product] [SIGNOR; PMID 34199813]
- UBA52+UBE2D3 complex activates [this gene product] [SIGNOR; PMID 34199813]
- UBA52+UBE2D4 complex activates [this gene product] [SIGNOR; PMID 34199813]
- UBA52+UBE2E1 complex activates [this gene product] [SIGNOR; PMID 34199813]
- UBA52+UBE2E2 complex activates [this gene product] [SIGNOR; PMID 34199813]
- UBA52+UBE2E3 complex activates [this gene product] [SIGNOR; PMID 34199813]
- UBA52+UBE2G1 complex activates [this gene product] [SIGNOR; PMID 34199813]
- UBA52+UBE2G2 complex activates [this gene product] [SIGNOR; PMID 34199813]
- UBA52+UBE2H complex activates [this gene product] [SIGNOR; PMID 34199813]
- UBA52+UBE2I complex activates [this gene product] [SIGNOR; PMID 34199813]
- UBA52+UBE2J1 complex activates [this gene product] [SIGNOR; PMID 34199813]
- UBA52+UBE2J2 complex activates [this gene product] [SIGNOR; PMID 34199813]
- UBA52+UBE2K complex activates [this gene product] [SIGNOR; PMID 34199813]
- UBA52+UBE2L3 complex activates [this gene product] [SIGNOR; PMID 34199813]
- UBA52+UBE2L5 complex activates [this gene product] [SIGNOR; PMID 34199813]
- UBA52+UBE2L6 complex activates [this gene product] [SIGNOR; PMID 34199813]
- UBA52+UBE2M complex activates [this gene product] [SIGNOR; PMID 34199813]
- UBA52+UBE2N complex activates [this gene product] [SIGNOR; PMID 34199813]
- UBA52+UBE2NL complex activates [this gene product] [SIGNOR; PMID 34199813]
- UBA52+UBE2Q1 complex activates [this gene product] [SIGNOR; PMID 34199813]
- UBA52+UBE2Q2 complex activates [this gene product] [SIGNOR; PMID 34199813]
- UBA52+UBE2R2 complex activates [this gene product] [SIGNOR; PMID 34199813]
- UBA52+UBE2S complex activates [this gene product] [SIGNOR; PMID 34199813]
- UBA52+UBE2T complex activates [this gene product] [SIGNOR; PMID 34199813]
- UBA52+UBE2U complex activates [this gene product] [SIGNOR; PMID 34199813]
- UBA52+UBE2V1 complex activates [this gene product] [SIGNOR; PMID 34199813]
- UBA52+UBE2V2 complex activates [this gene product] [SIGNOR; PMID 34199813]
- UBA52+UBE2W complex activates [this gene product] [SIGNOR; PMID 34199813]
- UBA52+UBE2Z complex activates [this gene product] [SIGNOR; PMID 34199813]
- UBB+UBE2A complex activates [this gene product] [SIGNOR; PMID 34199813]
- UBB+UBE2B complex activates [this gene product] [SIGNOR; PMID 34199813]
- UBB+UBE2C complex activates [this gene product] [SIGNOR; PMID 34199813]
- UBB+UBE2D1 complex activates [this gene product] [SIGNOR; PMID 34199813]
- UBB+UBE2D2 complex activates [this gene product] [SIGNOR; PMID 34199813]
- UBB+UBE2D3 complex activates [this gene product] [SIGNOR; PMID 34199813]
- UBB+UBE2D4 complex activates [this gene product] [SIGNOR; PMID 34199813]
- UBB+UBE2E1 complex activates [this gene product] [SIGNOR; PMID 34199813]
- UBB+UBE2E2 complex activates [this gene product] [SIGNOR; PMID 34199813]
- UBB+UBE2E3 complex activates [this gene product] [SIGNOR; PMID 34199813]
- UBB+UBE2G1 complex activates [this gene product] [SIGNOR; PMID 34199813]
- UBB+UBE2G2 complex activates [this gene product] [SIGNOR; PMID 34199813]
- UBB+UBE2H complex activates [this gene product] [SIGNOR; PMID 34199813]
- UBB+UBE2I complex activates [this gene product] [SIGNOR; PMID 34199813]
- UBB+UBE2J1 complex activates [this gene product] [SIGNOR; PMID 34199813]
- UBB+UBE2J2 complex activates [this gene product] [SIGNOR; PMID 34199813]
- UBB+UBE2K complex activates [this gene product] [SIGNOR; PMID 34199813]
- UBB+UBE2L3 complex activates [this gene product] [SIGNOR; PMID 34199813]
- UBB+UBE2L5 complex activates [this gene product] [SIGNOR; PMID 34199813]
- UBB+UBE2L6 complex activates [this gene product] [SIGNOR; PMID 34199813]
- UBB+UBE2M complex activates [this gene product] [SIGNOR; PMID 34199813]
- UBB+UBE2N complex activates [this gene product] [SIGNOR; PMID 34199813]
- UBB+UBE2NL complex activates [this gene product] [SIGNOR; PMID 34199813]
- UBB+UBE2Q1 complex activates [this gene product] [SIGNOR; PMID 34199813]
- UBB+UBE2Q2 complex activates [this gene product] [SIGNOR; PMID 34199813]
- UBB+UBE2R2 complex activates [this gene product] [SIGNOR; PMID 34199813]
- UBB+UBE2S complex activates [this gene product] [SIGNOR; PMID 34199813]
- UBB+UBE2T complex activates [this gene product] [SIGNOR; PMID 34199813]
- UBB+UBE2U complex activates [this gene product] [SIGNOR; PMID 34199813]
- UBB+UBE2V1 complex activates [this gene product] [SIGNOR; PMID 34199813]
- UBB+UBE2V2 complex activates [this gene product] [SIGNOR; PMID 34199813]
- UBB+UBE2W complex activates [this gene product] [SIGNOR; PMID 34199813]
- UBB+UBE2Z complex activates [this gene product] [SIGNOR; PMID 34199813]
- UBC+UBE2A complex activates [this gene product] [SIGNOR; PMID 34199813]
- UBC+UBE2B complex activates [this gene product] [SIGNOR; PMID 34199813]
- UBC+UBE2C complex activates [this gene product] [SIGNOR; PMID 34199813]
- UBC+UBE2D1 complex activates [this gene product] [SIGNOR; PMID 34199813]
- UBC+UBE2D2 complex activates [this gene product] [SIGNOR; PMID 34199813]
- UBC+UBE2D3 complex activates [this gene product] [SIGNOR; PMID 34199813]
- UBC+UBE2D4 complex activates [this gene product] [SIGNOR; PMID 34199813]
- UBC+UBE2E1 complex activates [this gene product] [SIGNOR; PMID 34199813]
- UBC+UBE2E2 complex activates [this gene product] [SIGNOR; PMID 34199813]
- UBC+UBE2E3 complex activates [this gene product] [SIGNOR; PMID 34199813]
- UBC+UBE2G1 complex activates [this gene product] [SIGNOR; PMID 34199813]
- UBC+UBE2G2 complex activates [this gene product] [SIGNOR; PMID 34199813]
- UBC+UBE2H complex activates [this gene product] [SIGNOR; PMID 34199813]
- UBC+UBE2I complex activates [this gene product] [SIGNOR; PMID 34199813]
- UBC+UBE2J1 complex activates [this gene product] [SIGNOR; PMID 34199813]
- UBC+UBE2J2 complex activates [this gene product] [SIGNOR; PMID 34199813]
- UBC+UBE2K complex activates [this gene product] [SIGNOR; PMID 34199813]
- UBC+UBE2L3 complex activates [this gene product] [SIGNOR; PMID 34199813]
- UBC+UBE2L5 complex activates [this gene product] [SIGNOR; PMID 34199813]
- UBC+UBE2L6 complex activates [this gene product] [SIGNOR; PMID 34199813]
- UBC+UBE2M complex activates [this gene product] [SIGNOR; PMID 34199813]
- UBC+UBE2N complex activates [this gene product] [SIGNOR; PMID 34199813]
- UBC+UBE2NL complex activates [this gene product] [SIGNOR; PMID 34199813]
- UBC+UBE2Q1 complex activates [this gene product] [SIGNOR; PMID 34199813]
- UBC+UBE2Q2 complex activates [this gene product] [SIGNOR; PMID 34199813]
- UBC+UBE2R2 complex activates [this gene product] [SIGNOR; PMID 34199813]
- UBC+UBE2S complex activates [this gene product] [SIGNOR; PMID 34199813]
- UBC+UBE2T complex activates [this gene product] [SIGNOR; PMID 34199813]
- UBC+UBE2U complex activates [this gene product] [SIGNOR; PMID 34199813]
- UBC+UBE2V1 complex activates [this gene product] [SIGNOR; PMID 34199813]
- UBC+UBE2V2 complex activates [this gene product] [SIGNOR; PMID 34199813]
- UBC+UBE2W complex activates [this gene product] [SIGNOR; PMID 34199813]
- UBC+UBE2Z complex activates [this gene product] [SIGNOR; PMID 34199813]
- AR (Androgen receptor) regulates transcription of [this gene product] [HTRIdb; PMID 20610535]
- CTCF (Transcriptional repressor CTCF) regulates transcription of [this gene product] [JASPAR, PAZAR, DoRothEA confidence C; PMID 21795385]
- ESR2 (Estrogen receptor beta) regulates transcription of [this gene product] [PAZAR; PMID 21235772]
- MITF (Microphthalmia-associated transcription factor) regulates transcription of [this gene product] [ARACNe-GTEx, HOCOMOCO, JASPAR, PAZAR, DoRothEA confidence B; PMID 21258399]
- SMARCA4 (SWI/SNF-related matrix-associated actin-dependent regulator of chromatin subfamily A member 4) regulates transcription of [this gene product] [PAZAR; PMID 19505939]
- Binding partners, no direction known: DNAJC7 [HPRD, SPIKE; PMID 15189447]; UBE2D2 [DIP, HINT; PMID 20696396, 21317885, 25801170, 29326975, 35669517, 36865087]; UBE2D3 [BioGRID, DIP, HINT, IntAct, Lit-BM-17; PMID 23550736, 20696396, 15466860, 20017557, 33362245]; VCP [BioGRID, DIP, HINT, HPRD, SPIKE; PMID 21282470, 26712280, 14749733, 16525503, 20414249, 33961781, 12504083]

Intercellular roles and location: intracellular

Target: UBE4B
Identifier: O95155
Protein name: Ubiquitin conjugation factor E4 B